Causal activity model. Organism: Mus musculus.

1. RNA polymerase II core promoter sequence-specific DNA binding, enabled by Pparg [direct assay: PMID 25921091]
   occurs in: brown adipose tissue [PMID 25921091]
2. RNA polymerase II core promoter sequence-specific DNA binding, enabled by Pparg [direct assay: PMID 25921091]
   occurs in: white adipose tissue [PMID 25921091]
3. chromatin DNA binding, enabled by Cebpa [direct assay: PMID 25921091]
   occurs in: brown adipose tissue [PMID 25921091]
4. chromatin DNA binding, enabled by Cebpb [direct assay: PMID 25921091]
   occurs in: brown adipose tissue [PMID 25921091]
5. activity of Lncbate1 [direct assay: PMID 25921091]
   occurs in: nucleus [PMID 25921091]
6. activity of Lncbate1 [direct assay: PMID 25921091]
   occurs in: cytoplasm [PMID 25921091]
7. activity of MGI:6284369 [direct assay: PMID 25921091]
   occurs in: nucleus [PMID 25921091]
8. activity of MGI:6284369 [direct assay: PMID 25921091]
   occurs in: cytoplasm [PMID 25921091]
9. activity of Lncbate3 [direct assay: PMID 25921091]
   occurs in: nucleus [PMID 25921091]
10. activity of Lncbate3 [direct assay: PMID 25921091]
   occurs in: cytoplasm [PMID 25921091]
11. activity of MGI:6284371 [direct assay: PMID 25921091]
   occurs in: nucleus [PMID 25921091]
12. activity of MGI:6284371 [direct assay: PMID 25921091]
   occurs in: cytoplasm [PMID 25921091]
13. activity of MGI:6284315 [direct assay: PMID 25921091]
   occurs in: nucleus [PMID 25921091]
14. activity of MGI:6284315 [direct assay: PMID 25921091]
   occurs in: cytoplasm [PMID 25921091]
15. activity of Lncbate6 [direct assay: PMID 25921091]
   occurs in: nucleus [PMID 25921091]
16. activity of Lncbate6 [direct assay: PMID 25921091]
   occurs in: cytoplasm [PMID 25921091]
17. activity of MGI:6284546 [direct assay: PMID 25921091]
   occurs in: nucleus [PMID 25921091]
18. activity of MGI:6284546 [direct assay: PMID 25921091]
   occurs in: cytoplasm [PMID 25921091]
19. activity of MGI:6284366 [direct assay: PMID 25921091]
   occurs in: nucleus [PMID 25921091]
20. activity of MGI:6284366 [direct assay: PMID 25921091]
   occurs in: cytoplasm [PMID 25921091]
21. activity of MGI:6284374 [direct assay: PMID 25921091]
   occurs in: nucleus [PMID 25921091]
22. activity of MGI:6284374 [direct assay: PMID 25921091]
   occurs in: cytoplasm [PMID 25921091]
23. activity of Lncbate10 [direct assay: PMID 25921091]
   occurs in: nucleus [PMID 25921091]
24. activity of Lncbate10 [direct assay: PMID 25921091]
   occurs in: cytoplasm [PMID 25921091]
25. activity of Lncbate1 [mutant phenotype: PMID 32513690]
   part of: lipid homeostasis [PMID 32513690]
26. activity of Lncbate1 [mutant phenotype: PMID 32513690]
   part of: cell morphogenesis (part of brown fat cell differentiation; occurs in brown adipocyte) [PMID 32513690]
27. activity of Lncbate1 [mutant phenotype: PMID 32513690]
   part of: gene expression (occurs in brown adipocyte) [PMID 32513690]
28. activity of Lncbate1 [mutant phenotype: PMID 32513690]
   part of: mitochondrion organization (occurs in brown adipocyte) [PMID 32513690]
29. activity of Lncbate1 [mutant phenotype: PMID 32513690]
   part of: adaptive thermogenesis (occurs in brown adipocyte) [PMID 32513690]
30. lncRNA binding, enabled by Hnrnpu [direct assay: PMID 25921091]
   input: Lncbate1 [PMID 25921091]
31. protein binding, enabled by Lncbate1 [physical interaction: PMID 25921091]

Gene products: Cebpa, Cebpb, Hnrnpu, Lncbate1, Lncbate10, Lncbate3, Lncbate6, MGI:6284315, MGI:6284366, MGI:6284369, MGI:6284371, MGI:6284374, MGI:6284546, Pparg

Model: PMID:25921091 Lncbate1-10 mouse